A biochemical reaction

Equation
ATP + Glutathionylspermidine + Glutathione <=> ADP + Orthophosphate + Trypanothione

Compounds
ATP (C00002, C10H16N5O13P3)
ADP (C00008, C10H15N5O10P2)
Orthophosphate (C00009, H3PO4)
Glutathione (C00051, C10H17N3O6S)
Trypanothione (C02090, C27H49N9O10S2)
Glutathionylspermidine (C05730, C17H34N6O5S)

Substrate-product pairs
ATP / ADP (RC00002)
Glutathione / Trypanothione (RC00090)
Trypanothione / Glutathionylspermidine (RC00096)

Pathways
Glutathione metabolism (map00480)
Metabolic pathways (map01100)

Name of this reaction: glutathionylspermidine:glutathione ligase (ADP-forming)
KEGG reaction R03822

Enzymes
trypanothione synthase (EC 6.3.1.9)

Orthologs
trypanothione synthetase/amidase (TRYS, K01833)

Cross-references
RHEA: 21535
